Pathway figure: Crosstalk between Wnt and FGF signaling pathways
Paper: Wnt signaling pathways in biology and disease: mechanisms and therapeutic advances. Chen Xue, et al. Signal Transduct Target Ther. 2025;10(NA). PMC11968978, F4
Automatic matches of the figure's words to Homo sapiens gene names (unchecked): FRS2, GRB2, GAB1, CTNNB1

Caption: Crosstalk between Wnt and FGF signaling pathways. Dvl/Dsh disheveled, PLC phospholipase C, IP3 inositol triphosphate, Ca2+ calcium, DAG diacylglycerol, PKC protein kinase C, GSK3β glycogen synthase kinase 3β, PIP2 phosphatidylinositol bisphosphate, FRS2 fibroblast growth factor receptor substrate 2, JAK Janus kinase, STAT signal transducer and activator of transcription, GRB2 growth factor receptor-bound protein 2, GAB1 GRB2-associated binder 1, PI3K phosphatidylinositol 3-kinase, PDK phosphoinositide-dependent kinases, AKT protein kinase B, SOS son of sevenless, MAPK mitogen-activated protein kinases, ERK extracellular-signal-regulated kinases. Image created with BioRender (https://biorender.com/)
